Curated chemical-gene interactions, Comparative Toxicogenomics Database
Organism: Homo sapiens

Interactions in context:
- the compound inhibits the reaction [[Poly I-C co-treated with IL4 protein] results in increased expression of CCL5 mRNA] (PMID 23688403)
- the compound inhibits the reaction [Biological Products results in increased expression of CXCL10 mRNA] (PMID 24471457)
- the compound inhibits the reaction [Biological Products results in increased expression of CXCL10 protein] (PMID 24471457)
- the compound inhibits the reaction [[Poly I-C co-treated with IL4 protein] results in increased expression of CXCL8 mRNA] (PMID 23688403)
- 4-(5H-dibenzo(a,d)cyclohepten-5-ylidene)-1-(4-(2H-tetrazol-5-yl)butyl)piperidine inhibits the reaction [the compound inhibits the reaction [[Poly I-C co-treated with IL4 protein] results in decreased secretion of 15-deoxy-delta(12,14)-prostaglandin J2]] (PMID 23688403)
- 4-(5H-dibenzo(a,d)cyclohepten-5-ylidene)-1-(4-(2H-tetrazol-5-yl)butyl)piperidine inhibits the reaction [the compound inhibits the reaction [[Poly I-C co-treated with IL4 protein] results in decreased secretion of Prostaglandin D2]] (PMID 23688403)
- 4-(5H-dibenzo(a,d)cyclohepten-5-ylidene)-1-(4-(2H-tetrazol-5-yl)butyl)piperidine inhibits the reaction [the compound inhibits the reaction [[Poly I-C co-treated with IL4 protein] results in increased expression of TSLP mRNA]] (PMID 23688403)
- 4-(5H-dibenzo(a,d)cyclohepten-5-ylidene)-1-(4-(2H-tetrazol-5-yl)butyl)piperidine inhibits the reaction [the compound inhibits the reaction [[Poly I-C co-treated with IL4 protein] results in increased expression of TSLP protein]] (PMID 23688403)
- the compound inhibits the reaction [[Poly I-C co-treated with IL4 protein] results in decreased secretion of 15-deoxy-delta(12,14)-prostaglandin J2] (PMID 23688403)
- the compound inhibits the reaction [[Poly I-C co-treated with IL4 protein] results in decreased secretion of Prostaglandin D2] (PMID 23688403)
- the compound inhibits the reaction [[Poly I-C co-treated with IL4 protein] results in increased degradation of NFKBIA protein] (PMID 23688403)
- the compound inhibits the reaction [[Poly I-C co-treated with IL4 protein] results in increased expression of TSLP mRNA] (PMID 23688403)
- the compound inhibits the reaction [[Poly I-C co-treated with IL4 protein] results in increased expression of TSLP protein] (PMID 23688403)
- the compound inhibits the reaction [[Poly I-C co-treated with IL4 protein] results in increased secretion of Thromboxane B2] (PMID 23688403)
- the compound promotes the reaction [[Poly I-C co-treated with IL4 protein] results in increased secretion of Dinoprostone] (PMID 23688403)
- the compound inhibits the reaction [Biological Products results in increased phosphorylation of and results in increased activity of STAT1 protein] (PMID 24471457)

Effects on cell and tissue processes:
- 4-(5H-dibenzo(a,d)cyclohepten-5-ylidene)-1-(4-(2H-tetrazol-5-yl)butyl)piperidine inhibits the reaction [the compound inhibits the reaction [[Poly I-C co-treated with IL4 protein] results in increased positive regulation of NF-kappaB transcription factor activity]], in Foreskin, Keratinocytes, Cells, Cultured (PMID 23688403)
- the compound inhibits the reaction [[Poly I-C co-treated with IL4 protein] results in increased positive regulation of NF-kappaB transcription factor activity], in Foreskin, Keratinocytes, Cells, Cultured (PMID 23688403)
- the compound results in increased positive regulation of prostaglandin secretion, in Foreskin, Keratinocytes, Cells, Cultured (PMID 23688403, 24471457)
- [the compound results in increased positive regulation of prostaglandin secretion] which results in increased secretion of 15-deoxy-delta(12,14)-prostaglandin J2, in Foreskin, Keratinocytes, Cells, Cultured (PMID 23688403)
- [the compound results in increased positive regulation of prostaglandin secretion] which results in increased secretion of 15-deoxyprostaglandin J2, in Foreskin, Keratinocytes, Cells, Cultured (PMID 24471457)
- [the compound results in increased positive regulation of prostaglandin secretion] which results in increased secretion of Dinoprost, in Foreskin, Keratinocytes, Cells, Cultured (PMID 23688403, 24471457)
- [the compound results in increased positive regulation of prostaglandin secretion] which results in increased secretion of Dinoprostone, in Foreskin, Keratinocytes, Cells, Cultured (PMID 23688403, 24471457)
- [the compound results in increased positive regulation of prostaglandin secretion] which results in increased secretion of Prostaglandin D2, in Foreskin, Keratinocytes, Cells, Cultured (PMID 23688403, 24471457)
- the compound inhibits the reaction [Biological Products results in increased thromboxane transport], in Foreskin, Keratinocytes, Cells, Cultured (PMID 24471457)
- the compound inhibits the reaction [[Biological Products results in increased thromboxane transport] which results in increased secretion of Thromboxane B2], in Foreskin, Keratinocytes, Cells, Cultured (PMID 24471457)
- the compound results in decreased thromboxane transport, in Foreskin, Keratinocytes, Cells, Cultured (PMID 23688403)
- [the compound results in decreased thromboxane transport] which results in decreased secretion of Thromboxane B2, in Foreskin, Keratinocytes, Cells, Cultured (PMID 23688403)

Compound: luliconazole (MeSH C112528)
